Verapamil
Blattella germanica, Comparative Toxicogenomics Database, MeSH D014700

Effects on cell and tissue processes:
- Verapamil results in increased negative regulation of ATP-dependent activity, in Brain (PMID 27634281)
- Verapamil results in increased response to insecticide, in Body Regions (PMID 27634281)
- [Verapamil results in increased response to insecticide] which results in increased susceptibility to Chlorpyrifos, in Body Regions (PMID 27634281)
